# FZD5-LGR5-LRP6 complex

Organism: Homo sapiens
Source: CORUM
Cell line: HEK293 cells
Purification: coimmunoprecipitation; fluorescent resonance energy transfer
Reference: PMID 22473993

Subunits (3):
- FZD5 (frizzled class receptor 5): Frizzled-5
- LGR5 (leucine rich repeat containing G protein-coupled receptor 5): Leucine-rich repeat-containing G-protein coupled receptor 5
- LRP6 (LDL receptor related protein 6): Low-density lipoprotein receptor-related protein 6

Functions: plasma membrane; G protein-coupled receptor signaling pathway; positive regulation of Wnt signaling pathway
